Organism: Homo sapiens

Complexes listed under this subunit:
- [this subunit] x2 [PDB; PDB:5eyz, PDB:2vph]
- B5MDL5 x4, [this subunit] x4 [PDB; PDB:5ez0]

Subunit: PTPN4